Organism: Escherichia coli O1:K1 / APEC

Sub-pathway: ppGpp from GTP
Step 2 of 2: Guanosine-5'-triphosphate,3'-diphosphate pyrophosphatase, gene gppA (Ecok1_37450), UniProt A1AHU9, EC 3.6.1.40
  guanosine 3'-diphosphate 5'-triphosphate + H2O = guanosine 3',5'-bis(diphosphate) + phosphate + H(+) [RHEA:13073]
  Evidence for the pathway: by sequence model

Pathway: ppGpp biosynthesis (purine metabolism) in Escherichia coli O1:K1 / APEC.
